A KEGG ortholog group

The ortholog described above: NACHT, LRR and PYD domains-containing protein 8
KEGG ortholog K22662
Symbol: NLRP8, NALP8

Genes in model organisms
Homo sapiens (human): NLRP8
